Reaction catalysed:
- D-glucarate = 5-dehydro-4-deoxy-D-glucarate + H2O
Rhea reactions: D-glucarate = 5-dehydro-4-deoxy-D-glucarate + H2O (RHEA:14573)
Cofactors recorded on its proteins: Mg(2+) (6)
Pathways recorded on its proteins:
- Carbohydrate acid metabolism; D-glucarate degradation; 2,5-dioxopentanoate from D-glucarate (6)

Swiss-Prot proteins (6 in 6 organisms):
- Acinetobacter baylyi (strain ATCC 33305 / BD413 / ADP1): gudD (Q6FFQ2)
- Bacillus subtilis (strain 168): gudD (P42238)
- Escherichia coli (strain K12): gudD (P0AES2)
- Escherichia coli O157:H7: gudD (P0AES3)
- Pseudomonas putida (Arthrobacter siderocapsulatus): gudD (P42206)
- Streptomyces coelicolor (strain ATCC BAA-471 / A3(2) / M145): gudD (Q9RDE9)

This is EC 4.2.1.40, glucarate dehydratase.
Class: Lyases (EC 4.-.-.-) > Carbon-oxygen lyases (EC 4.2.-.-) > Hydro-lyases (EC 4.2.1.-)
